Pathway figure: PI3K/Akt signalling pathway in ALK+ ALCL
Paper: NPM-ALK: The Prototypic Member of a Family of Oncogenic Fusion Tyrosine Kinases. Joel D. Pearson, et al. J Signal Transduct. 2012;2012:123253. PMC3407651, F3
Possible Homo sapiens genes, matched automatically to the figure's text: SHH, SMO, RPS6, PTEN, MTOR, CDC25A, CCND2, ALK

Caption: The PI3K/Akt signalling pathway in ALK+ ALCL. NPM-ALK associates with and activates PI3K, which, in turn, activates the serine/threonine kinase Akt. Expression of the PTEN lipid phosphatase, which inhibits PI3K signalling, is lost in some ALK+ ALCL tumour samples and likely contributes to Akt activation in cancers where PTEN is not expressed. Akt inhibits GSK3β activity in ALK+ ALCL, which protects GLI1, Mcl-1, and CDC25A from proteasomal degradation. Akt also phosphorylates the cell-cycle inhibitor, p27kip1, in ALK+ ALCL and this results in the targeting of p27kip1 for proteasomal degradation. Phosphorylation of the FOXO3a transcription factor by Akt results in the binding of FOXO3a to 14-3-3 proteins. This sequesters FOXO3a in the cytoplasm, preventing it from translocating to the nucleus and transcribing pro-apoptotic and cell cycle inhibitory genes. In addition to being an important downstream target of MEK/ERK signalling in ALK+ ALCL, mTOR activity may also be promoted by PI3K/Akt signalling. NPM-ALK/Akt signalling also promotes the expression of SHH. When SHH binds its receptor, Patched (PTCH), this relieves the inhibition of the Smoothened (SMO) coreceptor by Patched. This allows Smoothened to activate the GLI1 transcription factor, which promotes the transcription of the proproliferation protein, Cyclin D2.
